Curated chemical-gene interactions, Comparative Toxicogenomics Database
Organism: Rattus norvegicus

The compound results in increased expression of protein:
- Adam10, Adam17, Mmp2, Mmp9 (PMID 20621845)
- Il1b, Tnf (PMID 36731150)

The compound results in increased expression of mRNA:
- Adam10, Adam17, Mmp2, Mmp9 (PMID 20621845)

The compound results in increased cleavage of protein:
- Casp3, Casp9 (PMID 36731150)

The compound results in increased phosphorylation of protein:
- Mapk1, Mapk3 (PMID 21215118)

The compound results in increased activity of protein:
- Trpv1 (PMID 19553475)

The compound results in decreased phosphorylation of protein:
- Uqcrfs1 (PMID 16023995)

Interactions in context:
- cordycepin inhibits the reaction [the compound results in increased cleavage of CASP3 protein] (PMID 36731150)
- cordycepin inhibits the reaction [the compound results in increased cleavage of CASP9 protein] (PMID 36731150)
- the compound inhibits the reaction [Azoxymethane results in decreased expression of CDKN1B protein] (PMID 12189186)
- the compound inhibits the reaction [Azoxymethane results in decreased expression of CDKN2A mRNA] (PMID 12189186)
- the compound inhibits the reaction [Azoxymethane results in decreased expression of CDKN2A protein] (PMID 12189186)
- [manganese chloride co-treated with the compound] results in increased secretion of GNRH1 protein (PMID 18603625)
- [4-Aminopyridine co-treated with the compound] results in increased phosphorylation of MAPK1 protein (PMID 33621091)
- typhaneoside inhibits the reaction [[4-Aminopyridine co-treated with the compound] results in increased phosphorylation of MAPK1 protein] (PMID 33621091)
- [4-Aminopyridine co-treated with the compound] results in increased phosphorylation of MAPK3 protein (PMID 33621091)
- typhaneoside inhibits the reaction [[4-Aminopyridine co-treated with the compound] results in increased phosphorylation of MAPK3 protein] (PMID 33621091)
- the compound inhibits the reaction [Azoxymethane results in increased expression of MYC mRNA] (PMID 12189186)
- the compound inhibits the reaction [Azoxymethane results in increased expression of MYC protein] (PMID 12189186)
- the compound promotes the reaction [NOS1 protein results in increased reduction of Trinitrotoluene] (PMID 15223068)
- [4-Aminopyridine co-treated with the compound] results in increased phosphorylation of SYN1 protein (PMID 33621091)
- typhaneoside inhibits the reaction [[4-Aminopyridine co-treated with the compound] results in increased phosphorylation of SYN1 protein] (PMID 33621091)
- cordycepin inhibits the reaction [the compound results in increased expression of TNF protein] (PMID 36731150)
- Ionomycin inhibits the reaction [the compound results in increased activity of TRPV1 protein] (PMID 19553475)
- N-(3-methoxyphenyl)-4-chlorocinnamanilide inhibits the reaction [the compound results in increased activity of TRPV1 protein] (PMID 19553475)
- resiniferatoxin promotes the reaction [the compound results in increased activity of TRPV1 protein] (PMID 19553475)
- Cyclosporine inhibits the reaction [[oxophenylarsine co-treated with the compound] results in decreased phosphorylation of UQCRFS1 protein] (PMID 16023995)
- Cyclosporine inhibits the reaction [[tert-Butylhydroperoxide co-treated with the compound] results in decreased phosphorylation of UQCRFS1 protein] (PMID 16023995)
- [oxophenylarsine co-treated with the compound] results in decreased phosphorylation of UQCRFS1 protein (PMID 16023995)
- [tert-Butylhydroperoxide co-treated with the compound] results in decreased phosphorylation of UQCRFS1 protein (PMID 16023995)

Effects on cell and tissue processes:
- the compound affects the reaction [cupric chloride results in decreased cardiac muscle contraction], in Heart Ventricles, Papillary Muscles (PMID 29772264)
- 2-(2-amino-3-methoxyphenyl)-4H-1-benzopyran-4-one inhibits the reaction [[4-Aminopyridine co-treated with the compound] results in increased glutamate secretion], in Cerebral Cortex, Synaptosomes (PMID 33621091)
- [4-Aminopyridine co-treated with the compound] results in increased glutamate secretion, in Cerebral Cortex, Synaptosomes (PMID 33621091)
- bafilomycin A1 inhibits the reaction [[4-Aminopyridine co-treated with the compound] results in increased glutamate secretion], in Cerebral Cortex, Synaptosomes (PMID 33621091)
- benzyloxyaspartate promotes the reaction [[4-Aminopyridine co-treated with the compound] results in increased glutamate secretion], in Cerebral Cortex, Synaptosomes (PMID 33621091)
- bisindolylmaleimide I inhibits the reaction [[4-Aminopyridine co-treated with the compound] results in increased glutamate secretion], in Cerebral Cortex, Synaptosomes (PMID 33621091)
- CGP 37157 inhibits the reaction [[4-Aminopyridine co-treated with the compound] results in increased glutamate secretion], in Cerebral Cortex, Synaptosomes (PMID 33621091)
- Dantrolene inhibits the reaction [[4-Aminopyridine co-treated with the compound] results in increased glutamate secretion], in Cerebral Cortex, Synaptosomes (PMID 33621091)
- Egtazic Acid inhibits the reaction [[4-Aminopyridine co-treated with the compound] results in increased glutamate secretion], in Cerebral Cortex, Synaptosomes (PMID 33621091)
- FR 180204 inhibits the reaction [[4-Aminopyridine co-treated with the compound] results in increased glutamate secretion], in Cerebral Cortex, Synaptosomes (PMID 33621091)
- N-(2-(4-bromocinnamylamino)ethyl)-5-isoquinolinesulfonamide inhibits the reaction [[4-Aminopyridine co-treated with the compound] results in increased glutamate secretion], in Cerebral Cortex, Synaptosomes (PMID 33621091)
- omega-Agatoxin IVA inhibits the reaction [[4-Aminopyridine co-treated with the compound] results in increased glutamate secretion], in Cerebral Cortex, Synaptosomes (PMID 33621091)
- omega-Conotoxin GVIA inhibits the reaction [[4-Aminopyridine co-treated with the compound] results in increased glutamate secretion], in Cerebral Cortex, Synaptosomes (PMID 33621091)
- SNX 482 inhibits the reaction [[4-Aminopyridine co-treated with the compound] results in increased glutamate secretion], in Cerebral Cortex, Synaptosomes (PMID 33621091)
- typhaneoside inhibits the reaction [[4-Aminopyridine co-treated with the compound] results in increased glutamate secretion], in Cerebral Cortex, Synaptosomes (PMID 33621091)
- typhaneoside inhibits the reaction [benzyloxyaspartate promotes the reaction [[4-Aminopyridine co-treated with the compound] results in increased glutamate secretion]], in Cerebral Cortex, Synaptosomes (PMID 33621091)
- typhaneoside promotes the reaction [bisindolylmaleimide I inhibits the reaction [[4-Aminopyridine co-treated with the compound] results in increased glutamate secretion]], in Cerebral Cortex, Synaptosomes (PMID 33621091)
- typhaneoside promotes the reaction [CGP 37157 inhibits the reaction [[4-Aminopyridine co-treated with the compound] results in increased glutamate secretion]], in Cerebral Cortex, Synaptosomes (PMID 33621091)
- typhaneoside promotes the reaction [Dantrolene inhibits the reaction [[4-Aminopyridine co-treated with the compound] results in increased glutamate secretion]], in Cerebral Cortex, Synaptosomes (PMID 33621091)
- typhaneoside promotes the reaction [N-(2-(4-bromocinnamylamino)ethyl)-5-isoquinolinesulfonamide inhibits the reaction [[4-Aminopyridine co-treated with the compound] results in increased glutamate secretion]], in Cerebral Cortex, Synaptosomes (PMID 33621091)
- typhaneoside promotes the reaction [omega-Agatoxin IVA inhibits the reaction [[4-Aminopyridine co-treated with the compound] results in increased glutamate secretion]], in Cerebral Cortex, Synaptosomes (PMID 33621091)
- typhaneoside promotes the reaction [SNX 482 inhibits the reaction [[4-Aminopyridine co-treated with the compound] results in increased glutamate secretion]], in Cerebral Cortex, Synaptosomes (PMID 33621091)
- the compound affects the reaction [Amrinone promotes the reaction [Norepinephrine results in increased lipid catabolic process]], in Adipose Tissue (PMID 2930584)
- the compound affects the reaction [Amrinone promotes the reaction [Theophylline results in increased lipid catabolic process]], in Adipose Tissue (PMID 2930584)
- the compound affects the reaction [Norepinephrine results in increased lipid catabolic process], in Adipose Tissue (PMID 2930584)
- the compound affects the reaction [Theophylline results in increased lipid catabolic process], in Adipose Tissue (PMID 2930584)
- the compound inhibits the reaction [[Flavin Mononucleotide co-treated with Sodium Chloride co-treated with Edetic Acid co-treated with ammonium ferrous sulfate co-treated with NADP metabolite co-treated with Enzymes and Coenzymes] results in increased lipid oxidation] (PMID 106178)
- the compound inhibits the reaction [[[Flavin Mononucleotide co-treated with Sodium Chloride co-treated with Edetic Acid co-treated with ammonium ferrous sulfate co-treated with NADP metabolite co-treated with Enzymes and Coenzymes] results in increased lipid oxidation] which results in increased abundance of Malondialdehyde] (PMID 106178)
- the compound results in increased muscle contraction, in Aorta (PMID 28138957)
- Raloxifene Hydrochloride inhibits the reaction [the compound results in increased muscle contraction], in Aorta (PMID 28138957)
- the compound promotes the reaction [Phenylephrine results in increased positive regulation of vasoconstriction], in Aorta (PMID 27131411)
- the compound promotes the reaction [Potassium Chloride results in increased positive regulation of vasoconstriction], in Aorta (PMID 27131411)
- the compound results in increased positive regulation of vasoconstriction, in Aorta (PMID 24842837)
- geraniol inhibits the reaction [the compound promotes the reaction [Phenylephrine results in increased positive regulation of vasoconstriction]], in Aorta (PMID 27131411)
- geraniol inhibits the reaction [the compound promotes the reaction [Potassium Chloride results in increased positive regulation of vasoconstriction]], in Aorta (PMID 27131411)
- isomethyleugenol inhibits the reaction [the compound results in increased positive regulation of vasoconstriction], in Aorta (PMID 24842837)
- the compound affects regulation of blood pressure, in Cardiovascular System (PMID 3737745)
- the compound affects regulation of mitochondrial membrane potential, in Heart, Mitochondria (PMID 34431445)
- the compound results in decreased response to oxidative stress, in Liver (PMID 12774332)
- [Cadmium Chloride results in increased abundance of Cadmium] inhibits the reaction [the compound results in increased smooth muscle contraction], in Myometrium (PMID 27164925)
- the compound results in increased smooth muscle contraction, in Myometrium (PMID 27164925)
- the compound results in decreased succinate dehydrogenase (ubiquinone) activity, in Heart, Mitochondria (PMID 34431445)
- [the compound results in increased abundance of Calcium] which affects vasoconstriction, in Aorta (PMID 34411564)
- the compound results in increased vasoconstriction, in Aorta, Endothelium, Vascular (PMID 31199930)
- formic acid inhibits the reaction [the compound results in increased vasoconstriction], in Aorta, Endothelium, Vascular (PMID 31199930)
- naringenin inhibits the reaction [[the compound results in increased abundance of Calcium] which affects vasoconstriction], in Aorta (PMID 34411564)
- Nifedipine inhibits the reaction [[the compound results in increased abundance of Calcium] which affects vasoconstriction], in Aorta (PMID 34411564)
- Nitric Oxide deficiency promotes the reaction [the compound results in increased vasoconstriction], in Aorta (PMID 17610863)
- Nitric Oxide deficiency promotes the reaction [the compound results in increased vasoconstriction], in Mesenteric Arteries (PMID 17610863)
- Propranolol inhibits the reaction [Nitric Oxide deficiency promotes the reaction [the compound results in increased vasoconstriction]], in Aorta (PMID 17610863)
- Propranolol inhibits the reaction [Nitric Oxide deficiency promotes the reaction [the compound results in increased vasoconstriction]], in Mesenteric Arteries (PMID 17610863)
- the compound results in increased vasodilation, in Lung, Blood Vessels (PMID 6387720)
- Meclofenamic Acid inhibits the reaction [the compound results in increased vasodilation], in Lung, Blood Vessels (PMID 6387720)
- the compound results in increased vein smooth muscle contraction, in Portal Vein (PMID 23296904)
- Resveratrol inhibits the reaction [the compound results in increased vein smooth muscle contraction], in Portal Vein (PMID 23296904)

Compound: Calcium Chloride (MeSH D002122)
